# mmu-miR-203-3p

Organism: Mus musculus
Source: miRTarBase
Content: experimentally tested microRNA to target interactions; genes are those of the organism named

Repressed targets with strong evidence (7):
- Rbm44 (RNA binding motif protein 44): Luciferase reporter assay, qRT-PCR, Western blot; PMID 22909339
- Cav1 (caveolin 1, caveolae protein): Immunoblot, Luciferase reporter assay, qRT-PCR; PMID 22421148
- Zfp281 (zinc finger protein 281): Luciferase reporter assay (site AUACACAUUUUCG, UUAAACAUUUCA); PMID 18311128
- Myd88 (myeloid differentiation primary response gene 88): Luciferase reporter assay; PMID 25723469
- Zfp148 (zinc finger protein 148): Luciferase reporter assay, Microarray, qRT-PCR, Western blot; PMID 22842794
- Trp63 (transformation related protein 63): Luciferase reporter assay, qRT-PCR, Western blot (site CAAAUGAGUCCUUAAUUUCA, CAGGGGACUCUGUGGCAUUUCA); Luciferase reporter assay, Western blot; Immunoblot, Luciferase reporter assay, qRT-PCR; PMID 18311128, 20216554, 22421148
- Snora62 (small nucleolar RNA, H/ACA box 62): Luciferase reporter assay, qRT-PCR; PMID 23175673

Weak evidence from HITS-CLIP, PMID 19536157 (1):
- Rs1 (retinoschisis (X-linked, juvenile) 1 (human))

Weak evidence from HITS-CLIP, PMID 21258322 (3):
- Prkcb (protein kinase C, beta)
- Gtpbp3 (GTP binding protein 3)
- Frmd3 (FERM domain containing 3)

Weak evidence from HITS-CLIP, PMID 23142080 (7):
Tlr4 Cp Ung Ccdc110 Cyld Ptchd4 Zmiz1

Weak evidence from HITS-CLIP, PMID 23597149 (1):
- Pcdhb19 (protocadherin beta 19)

Weak evidence from HITS-CLIP, PMID 25083871 (15):
Cpox Commd10 Katnal1 Ces2g Srek1 Fgf16 Stxbp4 Zfp300 Itga4 Bnc2 Srsf12 Uri1 Thsd7b Mapk8 Alkbh5
